Compound: 3'-Hydroxy-N-methyl-(S)-coclaurine
KEGG compound C05202
Also called: (S)-3'-Hydroxy-N-methylcoclaurine

[Properties]
Formula: C18H21NO4
Exact mass: 315.1471
Mol weight: 315.36

[Reactions]
S-Adenosyl-L-methionine + 3'-Hydroxy-N-methyl-(S)-coclaurine <=> S-Adenosyl-L-homocysteine + (S)-Reticuline + H+ (R03832, EC 2.1.1.116)
(S)-N-Methylcoclaurine + Oxygen + Reduced acceptor <=> 3'-Hydroxy-N-methyl-(S)-coclaurine + H2O + Acceptor (R04693, EC 1.14.18.1)
(S)-N-Methylcoclaurine + [Reduced NADPH---hemoprotein reductase] + Oxygen <=> 3'-Hydroxy-N-methyl-(S)-coclaurine + [Oxidized NADPH---hemoprotein reductase] + H2O (R05732, EC 1.14.14.102)
S-Adenosyl-L-methionine + (S)-6-O-Methylnorlaudanosoline <=> S-Adenosyl-L-homocysteine + 3'-Hydroxy-N-methyl-(S)-coclaurine (R08794, EC 2.1.1.115)

[Pathways]
Isoquinoline alkaloid biosynthesis (map00950)
Biosynthesis of alkaloids derived from shikimate pathway (map01063)
Metabolic pathways (map01100)
Biosynthesis of secondary metabolites (map01110)

[Modules]
Reticuline biosynthesis, dopamine + 4HPAA => (S)-reticuline (M00943)

[Classification]
Phytochemical compounds > Alkaloids > Alkaloids derived from tyrosine > Isoquinoline alkaloids

[Cross-references]
PubChem: 7607
ChEBI: 17079
J-GLOBAL: J351.145F
